MNXR187098: reaction in the MetaNetX namespace

Reaction: (R)-lactate + Protein-L-lysine = N(6)-(1-hydroxy-2-oxopropyl)-L-lysine residue + H2O
Mass and charge balanced.
Compounds:
- (R)-lactate (MNXM1371362; chebi:16004), C3H5O3, charge -1, SMILES C[C@@H](O)C(=O)[O-]
- Protein-L-lysine (MNXM680858; seedM:cpd27940), C6H14N2O*2, charge 2, SMILES [*][NH2+][C@@H](CCCC[NH3+])C([*])=O
- N(6)-(1-hydroxy-2-oxopropyl)-L-lysine residue (MNXM163436; chebi:131709), C9H17N2O3*2, charge 1, SMILES [*]N[C@@H](CCCC[NH2+]C(O)C(C)=O)C([*])=O
- H2O (WATER; mnx:WATER), H2O, charge 0, SMILES [H]O[H]

The same reaction in each source database:
- ModelSEED rxn46832: H2O + Protein-Lysine-Aminocarbinol = H+ + D-Lactate + Protein-L-lysine
